Organism: Homo sapiens

Regulation collected from pathway and interaction resources:
PRKACA (cAMP-dependent protein kinase catalytic subunit alpha) activates [this gene product] [HPRD, KEGG, PhosphoPoint, PhosphoSite, SIGNOR, iPTMnet, phosphoELM; PMID 14597563, 15621037, 16608841, 16943195, 21220422, 21653224, 21957166, 23359667, 24105627, 26429909, 33635930]
DMPK (Myotonin-protein kinase) acts on [this gene product] [HPRD, PhosphoPoint; PMID 10811636]
PAM (Peptidyl-glycine alpha-amidating monooxygenase) acts on [this gene product] [HPRD, HPRD-phos; PMID 18052119]
PRKCA (Protein kinase C alpha type) acts on [this gene product] [HPRD, NetworKIN, PhosphoSite, iPTMnet, phosphoELM; PMID 17570479]
Signalling regulators without a cited paper, each acts on [this gene product]: PRKX, PRKY [HPRD, PhosphoSite, phosphoELM]
MECP2 (Methyl-CpG-binding protein 2) represses transcription of [this gene product] [Pavlidis2021; PMID 21394759]
Amidation at Ala44 by PAM [HPRD; PMID 18052119]
Phosphorylation at Ser83 by PRKACA [HPRD, PhosphoSite, SIGNOR, phosphoELM; PMID 15621037, 21220422]; PRKX [HPRD, PhosphoSite, phosphoELM]; PRKY [HPRD, PhosphoSite, phosphoELM]
Phosphorylation at Ser88 by PRKACA [HPRD, PhosphoSite, SIGNOR, phosphoELM; PMID 21220422]; PRKCA [HPRD, PhosphoSite, phosphoELM]
Binding partners, no direction known: ATP1B1 [HPRD, SPIKE; PMID 14597563, 16189514]

Intercellular roles and location: intracellular, ion channel, plasma membrane, plasma membrane transmembrane, receptor, transmembrane, transporter

Target: FXYD1
Identifier: O00168
Protein name: Phospholemman